MNXR163218: reaction in the MetaNetX namespace

Reaction: 4-amino-5-imidazole carboxylate (MNXM1092485) = 4-aminoimidazole (MNXM1092486) + CO2 (MNXM13)
Not balanced or not checked.
Compounds:
- 4-amino-5-imidazole carboxylate (MNXM1092485; biggM:a45imzc)
- 4-aminoimidazole (MNXM1092486; chebi:16607), C3H5N3, charge 0, SMILES NC1=CNC=N1
- CO2 (MNXM13; chebi:16526), CO2, charge 0, SMILES O=C=O

The same reaction in each source database:
- BiGG UI45DC: CO2 CO2 + 4-aminoimidazole = 4-amino-5-imidazole carboxylate
